Relations of Homo sapiens MGAT1 in Comparative Toxicogenomics Database, through Pathway Commons
This database curates links between chemicals and genes. Its gene-to-gene pairs are inferred by rule, often only because both genes are linked to the same chemical, so the cited papers may not show a direct effect.

MGAT1 has its expression controlled by INS [PMID 28628672].
MGAT1 is affected by 2-methylcholine [PMID 21179406]; 3-isobutyl-1-methyl-7H-xanthine [PMID 28628672]; 4,4'-sulfonyldiphenol [PMID 31945527]; Selenium [PMID 19244175]; acrolein [PMID 32699268, 32845096]; aflatoxin B1 [PMID 19770486, 27153756]; all-trans-retinoic acid [PMID 33167477]; alpha-pinene [PMID 32699268]; benzo[a]pyrene [PMID 27901495]; bisphenol A [PMID 31601247, 33376534]; bisphenol F [PMID 28628672]; cadmium atom [PMID 35301059]; dexamethasone [PMID 28628672]; diethylstilbestrol [PMID 36621641]; doxorubicin [PMID 29803840]; fulvestrant [PMID 31601247]; hydralazine [PMID 17183730]; indometacin [PMID 28628672]; ivermectin [PMID 32959892]; leflunomide [PMID 28988120]; ozone [PMID 32699268, 32845096]; valproic acid [PMID 17183730]; volatile organic compound [PMID 32699268].